# succinyl-CoA:cyclohexane-1-carboxylate CoA transferase
EC 2.3.1.315
Class: Transferases > Acyltransferases > Transferring groups other than aminoacyl groups
Systematic name: succinyl-CoA---cyclohexane-1-carboxylate CoA-transferase
Also called: Gmet_3304 (locus name)

Reaction
succinyl-CoA + cyclohexane-1-carboxylate = succinate + cyclohexane-1-carbonyl-CoA

Reactions in KEGG
Succinyl-CoA + Cyclohexane-1-carboxylate <=> Succinate + Cyclohexane-1-carbonyl-CoA (R13299)

Substrates
succinyl-CoA; cyclohexane-1-carboxylate

Products
succinate; cyclohexane-1-carbonyl-CoA

Pathways
Benzoate degradation (map00362)
Metabolic pathways (map01100)
Microbial metabolism in diverse environments (map01120)

Comment
The enzyme, characterized from the bacterium Geobacter metallireducens, participates in an anaerobic degradation pathway for cyclohexane-1-carboxylate. In vitro, the enzyme can use butanoyl-coA as a CoA donor with greater efficiency than succinyl-CoA.

Orthologs
succinyl-CoA:cyclohexane-1-carboxylate CoA transferase (K27540)

History
EC 2.3.1.315 created 2024

References
Kung JW et al. Enzymes involved in a novel anaerobic cyclohexane carboxylic acid degradation pathway. J Bacteriol 196:3667-74 (2014) PMID:25112478
